MTRNR2L3 (Homo sapiens): relations recorded in Comparative Toxicogenomics Database

MTRNR2L3 is affected by cisplatin [PMID 27392435]; iron dichloride [PMID 35984750].